Estriol
Anolis carolinensis, Comparative Toxicogenomics Database, MeSH D004964

Estriol binds to protein:
- ESR1 (PMID 11162928)
